alpha-naphthyl acetate
Apis mellifera, Comparative Toxicogenomics Database, MeSH C027876

Effects on cell and tissue processes:
- [acephate results in increased negative regulation of hydrolase activity] which results in decreased hydrolysis of alpha-naphthyl acetate, in Intestines (PMID 29563044)
- [[Chlorpyrifos co-treated with acephate] results in increased negative regulation of hydrolase activity] which results in decreased hydrolysis of alpha-naphthyl acetate, in Intestines (PMID 29563044)
- [Chlorpyrifos results in increased negative regulation of hydrolase activity] which results in decreased hydrolysis of alpha-naphthyl acetate, in Intestines (PMID 29563044)
- [[clothianidin co-treated with acephate] results in increased negative regulation of hydrolase activity] which results in decreased hydrolysis of alpha-naphthyl acetate, in Intestines (PMID 29563044)
- [[cyhalothrin co-treated with acephate] results in increased negative regulation of hydrolase activity] which results in decreased hydrolysis of alpha-naphthyl acetate, in Intestines (PMID 29563044)
- [[Glyphosate co-treated with acephate] results in increased negative regulation of hydrolase activity] which results in decreased hydrolysis of alpha-naphthyl acetate, in Intestines (PMID 29563044)
- [[oxamyl co-treated with acephate] results in increased negative regulation of hydrolase activity] which results in decreased hydrolysis of alpha-naphthyl acetate, in Intestines (PMID 29563044)
- [[tetraconazole co-treated with acephate] results in increased negative regulation of hydrolase activity] which results in decreased hydrolysis of alpha-naphthyl acetate, in Intestines (PMID 29563044)
